Organism: Arabidopsis thaliana
Source: AraCyc 15.0

Steps:
1. L-phenylalanine => trans-cinnamate + ammonium (EC 4.3.1.25, 4.3.1.24)
   enzyme: phenylalanine ammonia-lyase, encoded by PAL4 (AT3G10340.1); evidence: computational
   enzyme: phenylalanine ammonia-lyase, encoded by PAL3 (AT5G04230.2); evidence: computational, PMID 7888622
   enzyme: phenylalanine ammonia lyase, encoded by PAL1 (AT2G37040.1); cofactors: 3,5-dihydro-5-methylidene-4H-imidazol-4-one; evidence: experimental
   enzyme: phenylalanine ammonia-lyase, encoded by PAL2 (AT3G53260.1); evidence: author statement, computational, PMID 7888622
   enzyme: phenylalanine ammonia lyase, encoded by PAL2 (AT3G53260.1); evidence: computational
2. trans-cinnamate + coenzyme A + ATP => (E)-cinnamoyl-CoA + AMP + diphosphate (EC 6.2.1)
   enzyme: AT1G21530, encoded by AT1G21530.2; evidence: computational
   enzyme: AT1G75960, encoded by AT1G75960.1; evidence: computational
   enzyme: AT2G17650, encoded by AT2G17650.1; evidence: computational
   enzyme: AT5G16370, encoded by AT5G16370.1; evidence: computational
   enzyme: AT5G16340, encoded by AT5G16340.1; evidence: computational
   enzyme: AT1G77240.1, encoded by AT1G77240.1; evidence: computational
   enzyme: AT1G76290, encoded by AT1G76290.1; evidence: computational
   enzyme: AT1G21540, encoded by AT1G21540.1; evidence: computational
3. (E)-cinnamoyl-CoA + H2O => 3-hydroxy-3-phenylpropanoyl-CoA (EC 4.2.1)
   no enzyme is linked to this step in the database
4. 3-hydroxy-3-phenylpropanoyl-CoA => benzaldehyde + acetyl-CoA
   no enzyme is linked to this step in the database
5. benzaldehyde + H2O + NAD+ => benzoate + NADH + 2 H+ (EC 1.2.1.28)
   enzyme: benzaldehyde dehydrogenase, encoded by AT1G04580.1; evidence: computational
   enzyme: benzaldehyde dehydrogenase (NAD+), encoded by AT1G02590.1; evidence: computational
   enzyme: benzaldehyde dehydrogenase, encoded by AAO4 (AT5G04580.1); inhibited by Cu2+; Km benzaldehyde 23.8 µM; evidence: experimental, PMID 19297586

Genes (23): PAL4, PAL3, PAL1, PAL2, AT1G21530, AT1G75960, AT2G17650, AAE5, AT5G16340, AAE2, AT1G76290, AT1G21540, AO4, AT1G02590, DME, ALDH2B7, ALDH2C4, ALDH2B4, ALDH3F1, ALDH22A1, ALDH3I1, ALDH7B4, ALDH3H1

Pathway name: benzoate biosynthesis III (CoA-dependent, non-β-oxidative)

Identifier: PWY-6446
Synonyms: benzoic acid biosynthesis; benzoate biosynthesis III (CoA-dependent, β-oxidative-independent)
Pathway class: Benzoate Biosynthesis
Sub-pathways: trans-cinnamoyl-CoA biosynthesis
Linked pathways: L-phenylalanine -> L-phenylalanine biosynthesis II

Summary:
General Background

Benzoate is derived from the phenylpropanoid biosynthesis pathway. A subset of the benzoate-derived compounds, such as phenylethylbenzoate, benzylbenzoate methyl benzoate, are volatile and are often important constituents of floral scents [PMID 15286288, 12884048, 12226525, 12361714]. In addition, salicylic acid (SA) and methylsalicylate (MeSA) contribute significantly to plant defense signaling [PMID 19400653] and benzoate-derived secondary metabolites, such as xanthones [PMID 20156171, 19384730], may also help to protect plants from attack [PMID 16600669].

 An important step in the creation of these volatile compounds is the shortening of the 3-carbon side-chain present on trans-cinnamic acid. At least three different biosynthetic routes for volatile benzenoid biosynthesis have been proposed and there is evidence that a subset of the different pathways may operate in individual species. For example, Petunia x hybrida has at least two pathways present (beta-oxidative, CoA-dependent and "non-beta-oxidative, non-CoA-dependent), whereas cucumber (Cucumis sativus) and Nicotiana attenuata seem to lack the "non-oxidative" variant [PMID 11219576]. Meanwhile, this pathway, a hybrid between the other two, exists in Hypericum androsaemum. 

A greater understanding of the metabolic pathways involved in benzenoid biosynthesis may contribute to genetic engineering efforts aimed at altering floral scents [PMID 17234289], modifying SA-based defense responses, or changing the levels of other secondary defense metabolites and pigment compounds, such as xanthones [PMID 11882941], that derive from this pathway.

About This Pathway

In this benzoate biosynthesis variant, the removal of the 2-carbon unit from the side chain is accomplished by adding a water across the double bond in (E)-cinnamoyl-CoA and then removing acetyl-CoA. Thus, this pathway is CoA-dependent but does not involve the other enzymatic steps associated with β-oxidation [PMID 11882941]. Although all enzymatic activities associated with all of the steps in this pathway have been observed experimentally in Hypericum androsaemum, none of the genes encoding the enzymes have been cloned to date [PMID 11882941].

The activity of several enzymes in this pathway appears to be up-regulated by methyl jasmonate and precedes a rise in the production of xanthones, a class of secondary metabolites made in Hypericum androsaemum [PMID 11882941].
